EC 5.4.99.B25: tRNA pseudouridine54 synthase (BRENDA)
Reaction: tRNA uridine54 = tRNA pseudouridine54
Class: Isomerases > Intramolecular transferases > Transferring other groups
Synonyms: Mj-Pus10, MjPus10, PSI55 synthase, Pus10, tRNA psi54 synthase

Protein:
- Methanocaldococcus jannaschii, Pyrococcus furiosus, Haloferax volcanii [Gurha 2008, Blaby 2011]
- PUS10 (Q3MIT2); Homo sapiens [Fitzek 2018]
- pus10 (Q60346); Methanocaldococcus jannaschii, Methanocaldococcus jannaschii DSM 2661 [Joardar 2013, Fitzek 2018]

Natural substrates and products:
- tRNA uridine54 -> tRNA pseudouridine54; Homo sapiens, Methanocaldococcus jannaschii [Fitzek 2018]

Substrates and products:
- tRNA uridine54 -> tRNA pseudouridine54; Haloferax volcanii, Haloferax volcanii H26 [Blaby 2011]
- tRNA uridine54 -> tRNA pseudouridine54 (the bifunctional enzyme can act as synthase for both tRNA pseudouridine54 and pseudouridine55. The two modifications seem to occur independently); Pyrococcus furiosus [Gurha 2008]
- tRNA uridine54 -> tRNA pseudouridine54 (the enzyme can function as synthase for both tRNA pseudouridine54 and pseudouridine55. The two modifications seem to occur independently. Unlike bacterial TruB and yeast Pus4, archaeal Pus10 does not require a U54*A58 reverse Hoogstein base pair and pyrimidine at position 56 to convert tRNA uridine55 to pseudouridine55. Although the T(PSI)PSI-arm of tRNA is a good substrate for both pseudouridine54 and pseudouridine55 synthesis by Mj-Pus10, the production of pseudouridine55 is more efficient than that of pseudouridine54 in this substrate. This contrasts with full-size tRNA substrates, where syntheses of both pseudouridines appear to be equally efficient); Methanocaldococcus jannaschii [Gurha 2008]
- tRNA uridine54 -> tRNA pseudouridine54 (the enzyme produces pseudouridine54 not only in tRNAPhe, but also in nearly all tRNAs. The enzyme also exhibts tRNA pseudouridine55 synthase activity. The forefinger loop (reminiscent of that of RluA) and an Arg and a Tyr residue of archaeal Pus10 as critical determinants for its tRNA pseudouridine54 synthase, but not for its tRNA pseudouridine55 activity. A Leu residue, in addition to the catalytic Asp, is essential for both activities. Archaeal Pus10 proteins must use a different mechanism of recognition for tRNA pseudouridine55 than for the recognition of pseudouridine54. It is proposed that archaeal Pus10 uses two distinct mechanisms for substrate uridine recognition and binding. No mutation is detected that affects only tRNA pseudouridine54 synthase activity, both mechanisms for archaeal Pus10 activities must share some common features); Methanocaldococcus jannaschii, Methanocaldococcus jannaschii DSM 2661 [Joardar 2013]

Function:
- homology modeling and structural superimposition using the crystal structure of Homo sapiens enzyme Pus10, PDB ID 2V9K, as a template, overview. In the catalytic region, five amino acids (Asp275, Tyr339, Ile412, Lys413, Leu440 in Methanocalcoccus jannaschii) are conserved throughout all pseudouridine synthase families; Methanocaldococcus jannaschii [Fitzek 2018]
- the human enzyme crystal structure, PDB ID 2V9K, is modelled onto the structure of Methanocalcoccus jannaschii; Homo sapiens [Fitzek 2018]
- evolution (in archaea, pseudouridine (Psi) synthase Pus10 modifies uridine (U) to Psi at positions 54 and 55 of tRNA. Pus10 is not found in bacteria, where modifications at those two positions are carried out by TrmA (U54 to m5U54) and TruB (U55 to Psi55). Many eukaryotes have an apparent redundancy, their genomes contain orthologues of archaeal Pus10 and bacterial TrmA and TruB. Eukaryal Pus10 genes share a conserved catalytic domain with archaeal Pus10 genes. Pus10 is found in earlier evolutionary branches of fungi (such as chytrid Batrachochytrium) but is absent in all dikaryon fungi surveyed (Ascomycetes and Basidiomycetes). Examination of 116 archaeal and eukaryotic Pus10 protein sequences reveals that Pus10 exists as a single copy gene in all the surveyed genomes despite ancestral whole genome duplications had occurred. Functional redundancy result in gene loss or neofunctionalization in different evolutionary lineages. The enzyme is a member of the pseudouridine synthase superfamily with a similar three-dimensional structure and a conserved catalytic Asp); Methanocaldococcus jannaschii [Fitzek 2018]
- evolution (in archaea, pseudouridine (Psi) synthase Pus10 modifies uridine (U) to Psi at positions 54 and 55 of tRNA. Pus10 is not found in bacteria, where modifications at those two positions are carried out by TrmA (U54 to m5U54) and TruB (U55 to Psi55). Many eukaryotes have an apparent redundancy, their genomes contain orthologues of archaeal Pus10 and bacterial TrmA and TruB. Eukaryal Pus10 genes share a conserved catalytic domain with archaeal Pus10 genes. Pus10 is found in earlier evolutionary branches of fungi (such as chytrid Batrachochytrium) but is absent in all dikaryon fungi surveyed (Ascomycetes and Basidiomycetes). Examination of 116 archaeal and eukaryotic Pus10 protein sequences reveals that Pus10 exists as a single copy gene in all the surveyed genomes despite ancestral whole genome duplications had occurred. Functional redundancy result in gene loss or neofunctionalization in different evolutionary lineages. The enzyme is a member of the pseudouridine synthase superfamily with a similar three-dimensional structure and a conserved catalytic Asp. In the catalytic region, five amino acids are conserved throughout all pseudouridine synthase families); Homo sapiens [Fitzek 2018]
- physiological function (human Pus10 participates in apoptosis induced by the tumor necrosis factor-related apoptosis-inducing ligand); Homo sapiens [Fitzek 2018]

Variants:
- C106A/C109A (decrease in tRNA pseudouridine54 synthase activity, no decrease in tRNA pseudouridine55 synthase activity); Methanocaldococcus jannaschii [Joardar 2013]
- D275A (the mutant shows no tRNA pseudouridine54 synthase activity and no tRNA pseudouridine55 synthase activity); Methanocaldococcus jannaschii [Joardar 2013]
- D277A (decrease in tRNA pseudouridine54 synthase activity and low decrease in tRNA pseudouridine55 synthase activity); Methanocaldococcus jannaschii [Joardar 2013]
- H376A/R377A (decrease in tRNA pseudouridine54 synthase activity and in tRNA pseudouridine55 synthase activity); Methanocaldococcus jannaschii [Joardar 2013]
- I412A (decrease in tRNA pseudouridine54 synthase activity and in tRNA pseudouridine55 synthase activity); Methanocaldococcus jannaschii [Joardar 2013]
- K413A (decrease in tRNA pseudouridine54 synthase activity and in tRNA pseudouridine55 synthase activity); Methanocaldococcus jannaschii [Joardar 2013]
- L440A (the mutant shows no tRNA pseudouridine54 synthase activity and no tRNA pseudouridine55 synthase activity); Methanocaldococcus jannaschii [Joardar 2013]
- R273A (decrease in tRNA pseudouridine54 synthase activity and in tRNA pseudouridine55 synthase activity); Methanocaldococcus jannaschii [Joardar 2013]
- Y339A (the mutant shows no tRNA pseudouridine54 synthase activity and no tRNA pseudouridine55 synthase activity); Methanocaldococcus jannaschii [Joardar 2013]

Subunits:
- homology modeling and structural superimposition, overview; Methanocaldococcus jannaschii [Fitzek 2018]

Cloning:
- gene PUS10, genotyping, phylogenetic analysis; Homo sapiens, Methanocaldococcus jannaschii [Fitzek 2018]
- wild-type and mutant enzymes, expression in Escherichia coli. Wild-type enzyme can produce both pseudouridine54 and pseudouridine55 in Escherichia coli tRNAs; Methanocaldococcus jannaschii [Joardar 2013]

Names used:
- cf. EC 5.4.99.25; Homo sapiens, Methanocaldococcus jannaschii [Fitzek 2018]
- Mj-Pus10; Methanocaldococcus jannaschii [Gurha 2008]
- MjPus10; Methanocaldococcus jannaschii [Joardar 2013]
- pseudouridine synthase; Homo sapiens, Methanocaldococcus jannaschii [Fitzek 2018]
- pseudouridine synthase Pus10; Homo sapiens, Methanocaldococcus jannaschii [Fitzek 2018]
- PSI synthase; Homo sapiens, Methanocaldococcus jannaschii [Fitzek 2018]
- PSI55 synthase; Methanocaldococcus jannaschii [Gurha 2008]
- Pus10; Pyrococcus furiosus, Methanocaldococcus jannaschii, Haloferax volcanii, Homo sapiens [Gurha 2008, Blaby 2011, Fitzek 2018]
- tRNA psi54 synthase; Haloferax volcanii [Blaby 2011]

References:
[Gurha 2008] Gurha, P.; Gupta, R. Archaeal Pus10 proteins can produce both pseudouridine 54 and 55 in tRNA (2008), RNA, 14, 2521-2527.
[Blaby 2011] Blaby, I.K.; Majumder, M.; Chatterjee, K.; Jana, S.; Grosjean, H.; de Crecy-Lagard, V.; Gupta, R. Pseudouridine formation in archaeal RNAs: The case of Haloferax volcanii (2011), RNA, 17, 1367-1380.
[Joardar 2013] Joardar, A.; Jana, S.; Fitzek, E.; Gurha, P.; Majumder, M.; Chatterjee K, Geisler M, Gupta R. Role of forefinger and thumb loops in production of Psi54 and Psi55 in tRNAs by archaeal Pus10 (2013), RNA, 19, 1279-1294.
[Fitzek 2018] Fitzek, E.; Joardar, A.; Gupta, R.; Geisler, M. Evolution of eukaryal and archaeal pseudouridine synthase Pus10 (2018), J. Mol. Evol., 86, 77-89 .